Organism: Thiobacillus denitrificans (strain ATCC 25259 / T1)

Sub-pathway: 1-deoxy-D-xylulose 5-phosphate from D-glyceraldehyde 3-phosphate and pyruvate
Step 1 of 1: 1-deoxy-D-xylulose-5-phosphate synthase, gene dxs (Tbd_0879), UniProt Q3SKF1, EC 2.2.1.7
  D-glyceraldehyde 3-phosphate + pyruvate + H(+) = 1-deoxy-D-xylulose 5-phosphate + CO2 [RHEA:12605]
  Cofactors: Mg(2+), thiamine diphosphate
  Evidence for the pathway: by sequence model

Pathway: 1-deoxy-D-xylulose 5-phosphate biosynthesis (metabolic intermediate biosynthesis) in Thiobacillus denitrificans (strain ATCC 25259 / T1).
